One subsystem of Lesiczka2024 - Genome-scale Metabolic Model Midichloria mitochondrii (BioModels MODEL2404170001), a genome-scale metabolic model of Candidatus Midichloria mitochondrii: 5 reactions and 1 gene.
The model assigns no subsystems; reactions are grouped by the KEGG pathway of their KEGG reaction, so a group may be only a fragment of its pathway.

1. Sulfate adenylyltransferase, EC 2.7.7.4
   ATP + H+ + Sulfate -> Adenosine 5'-phosphosulfate + Diphosphate  (cytosol)
   Rhea 18133, 18134; KEGG R00529; MetaNetX MNXR104240

2. Serine O-acetyltransferase, EC 2.3.1.30
   Acetyl-CoA + L-Serine <-> O-Acetyl-L-serine + Coenzyme A  (cytosol)
   Rhea 24560, 24561; KEGG R00586; MetaNetX MNXR104275

3. Sulfite reductase  NADPH2, EC 1.8.1.2
   3 H2O + Hydrogen sulfide + 3 Nicotinamide adenine dinucleotide phosphate <-> 5 H+ + 3 Nicotinamide adenine dinucleotide phosphate - reduced + Sulfite  (cytosol)
   Rhea 13801, 13802; KEGG R00858; MetaNetX MNXR104650

4. Phosphoadenylyl-sulfate reductase (thioredoxin), EC 1.8.4.8
   3'-Phosphoadenylyl sulfate + Reduced thioredoxin -> 2 H+ + Adenosine 3',5'-bisphosphate + Sulfite + Oxidized thioredoxin  (cytosol)
   Genes: Ir9_Mm_01274
   KEGG R02021; MetaNetX MNXR102376

5. PAPSSH, EC 3.6.2.2
   2 H+ + Adenosine 3',5'-bisphosphate + Sulfate <-> H2O + 3'-Phosphoadenylyl sulfate  (cytosol)
   Rhea 11232, 11233; KEGG R00507; MetaNetX MNXR102378

Subsystem: Sulfur metabolism